heteroaryldihydropyrimidine
Rattus norvegicus, Comparative Toxicogenomics Database, MeSH C000707716

Heteroaryldihydropyrimidine results in increased expression of mRNA:
- Cdkn1a, Dgat2, Ifrd1, Plin2, Slc10a2 (PMID 37814191)

Heteroaryldihydropyrimidine results in decreased expression of mRNA:
- Hdac5, Insr, Mylip (PMID 37814191)
